MNXR118279: reaction in the MetaNetX namespace

Reaction: CTP (MNXM1103718) + beta-D-fructose 6-phosphate (MNXM1107898) + H(+) (MNXM1) = CDP-D-fructose (MNXM114495) + diphosphate (MNXM11)
Mass and charge balanced.
Compounds:
- CTP (MNXM1103718; chebi:37563), C9H12N3O14P3, charge -4, SMILES NC1=NC(=O)N([C@@H]2O[C@H](COP(=O)([O-])OP(=O)([O-])OP(=O)([O-])[O-])[C@@H](O)[C@H]2O)C=C1
- beta-D-fructose 6-phosphate (MNXM1107898; chebi:57634), C6H11O9P, charge -2, SMILES O=P([O-])([O-])OC[C@H]1O[C@](O)(CO)[C@@H](O)[C@@H]1O
- H(+) (MNXM1; mnx:PROTON), H, charge 1, SMILES [H+]
- CDP-D-fructose (MNXM114495; metacycM:CPD-14786), C15H23N3O16P2, charge -2, SMILES NC1=NC(=O)N([C@@H]2O[C@H](COP(=O)([O-])OP(=O)([O-])OC[C@H]3O[C@](O)(CO)[C@@H](O)[C@@H]3O)[C@@H](O)[C@H]2O)C=C1
- diphosphate (MNXM11; chebi:33019), HO7P2, charge -3, SMILES [H]OP(=O)([O-])OP(=O)([O-])[O-]
EC numbers: 2.7.7

The same reaction in each source database:
- MetaCyc RXN-13745: beta-D-fructofuranose 6-phosphate + CTP + H+ => CDP-D-fructose + diphosphate
- ModelSEED rxn41981: CTP + beta-D-Fructose 6-phosphate = PPi + CDP-D-fructose
